Vitamin K 2
Rattus norvegicus, Comparative Toxicogenomics Database, MeSH D024482

Vitamin K 2 results in increased expression of protein:
- Alpl, Runx2, Sp7 (PMID 30639440)

Vitamin K 2 results in increased secretion of protein modified form:
- Bglap (PMID 30639440)

Interactions in context:
- Vitamin K 2 inhibits the reaction [[Warfarin co-treated with Vitamin K 1] results in decreased phosphorylation of AKT1 protein] (PMID 27212383)
- PTH protein promotes the reaction [Vitamin K 2 results in increased expression of ALPL protein] (PMID 30639440)
- Vitamin K 2 affects the reaction [PTH protein results in increased expression of ALPL protein] (PMID 30639440)
- Vitamin K 2 inhibits the reaction [[Warfarin co-treated with Vitamin K 1] results in decreased expression of AXL protein] (PMID 27212383)
- Vitamin K 2 inhibits the reaction [[Warfarin co-treated with Vitamin K 1] results in decreased expression of BCL2 protein] (PMID 27212383)
- PTH protein promotes the reaction [Vitamin K 2 results in increased carboxylation of BGLAP protein] (PMID 30639440)
- PTH protein promotes the reaction [Vitamin K 2 results in increased secretion of BGLAP protein modified form] (PMID 30639440)
- Vitamin K 2 promotes the reaction [PTH protein results in increased carboxylation of BGLAP protein] (PMID 30639440)
- Vitamin K 2 promotes the reaction [PTH protein results in increased secretion of BGLAP protein modified form] (PMID 30639440)
- Vitamin K 2 results in increased carboxylation of and results in decreased secretion of BGLAP protein (PMID 30639440)
- Vitamin K 2 affects the reaction [PTH protein results in increased expression of BMP2 protein] (PMID 30639440)
- [Phenobarbital co-treated with Vitamin K 2] results in increased activity of F10 protein (PMID 19952496)
- [Phenobarbital co-treated with Vitamin K 2] results in increased activity of F7 protein (PMID 19952496)
- Vitamin K 2 inhibits the reaction [[Warfarin co-treated with Vitamin K 1] results in decreased expression of GAS6 protein] (PMID 27212383)
- PTH protein promotes the reaction [Vitamin K 2 results in increased expression of RUNX2 protein] (PMID 30639440)
- PTH protein promotes the reaction [Vitamin K 2 results in increased expression of SP7 protein] (PMID 30639440)
- Vitamin K 2 affects the reaction [PTH protein results in increased expression of RUNX2 protein] (PMID 30639440)
- Vitamin K 2 affects the reaction [PTH protein results in increased expression of SP7 protein] (PMID 30639440)

Effects on cell and tissue processes:
- Vitamin K 2 inhibits the reaction [[Warfarin co-treated with Vitamin K 1] results in increased alkaline phosphatase activity], in Serum (PMID 27212383)
- Vitamin K 2 inhibits the reaction [[Warfarin co-treated with Vitamin K 1] results in increased apoptotic process], in Aorta, Abdominal (PMID 27212383)
- PTH protein promotes the reaction [Vitamin K 2 results in increased bone regeneration], in Skull (PMID 30639440)
- Vitamin K 2 promotes the reaction [PTH protein results in increased bone regeneration], in Skull (PMID 30639440)
- Vitamin K 2 results in increased bone regeneration, in Skull (PMID 30639440)
- PTH protein promotes the reaction [Vitamin K 2 inhibits the reaction [Estrogens deficiency results in increased bone resorption]], in Femur (PMID 30639440)
- Vitamin K 2 inhibits the reaction [Estrogens deficiency results in increased bone resorption], in Femur (PMID 30639440)
- Vitamin K 2 promotes the reaction [PTH protein inhibits the reaction [Estrogens deficiency results in increased bone resorption]], in Femur (PMID 30639440)
- Vitamin K 2 inhibits the reaction [Warfarin inhibits the reaction [F2 protein results in increased DNA replication]], in Aorta, Thoracic, Myocytes, Smooth Muscle (PMID 9163328)
- PTH protein promotes the reaction [Vitamin K 2 inhibits the reaction [Estrogens deficiency results in increased negative regulation of bone mineralization]], in Femur (PMID 30639440)
- Vitamin K 2 inhibits the reaction [Estrogens deficiency results in increased negative regulation of bone mineralization], in Femur (PMID 30639440)
- Vitamin K 2 promotes the reaction [PTH protein inhibits the reaction [Estrogens deficiency results in increased negative regulation of bone mineralization]], in Femur (PMID 30639440)
- PTH protein promotes the reaction [Vitamin K 2 inhibits the reaction [Estrogens deficiency results in increased negative regulation of bone trabecula formation]], in Femur (PMID 30639440)
- Vitamin K 2 inhibits the reaction [Estrogens deficiency results in increased negative regulation of bone trabecula formation], in Femur (PMID 30639440)
- Vitamin K 2 promotes the reaction [PTH protein inhibits the reaction [Estrogens deficiency results in increased negative regulation of bone trabecula formation]], in Femur (PMID 30639440)
- Vitamin K 2 results in increased negative regulation of collagen metabolic process, in Skull (PMID 30639440)
- Vitamin K 2 results in increased negative regulation of collagen metabolic process, in Serum (PMID 30639440)
- [Vitamin K 2 results in increased negative regulation of collagen metabolic process] which results in decreased secretion of collagen type I trimeric cross-linked peptide, in Serum (PMID 30639440)
- PTH protein promotes the reaction [Vitamin K 2 results in increased positive regulation of bone mineralization], in Bone and Bones (PMID 30639440)
- Vitamin K 2 promotes the reaction [PTH protein results in increased positive regulation of bone mineralization], in Bone and Bones (PMID 30639440)
- Vitamin K 2 results in increased positive regulation of bone mineralization, in Bone and Bones (PMID 30639440)
- Vitamin K 2 inhibits the reaction [dehydroacetic acid affects regulation of coagulation], in Blood (PMID 17941040)
- [Acenocoumarol results in decreased vitamin-K-epoxide reductase (warfarin-sensitive) activity] which results in decreased chemical synthesis of Vitamin K 2, in Microsomes, Liver (PMID 3490277)
- [Acenocoumarol results in decreased vitamin-K-epoxide reductase (warfarin-sensitive) activity] which results in decreased chemical synthesis of Vitamin K 2, in Kidney, Microsomes (PMID 3490277)
- [Acenocoumarol results in decreased vitamin-K-epoxide reductase (warfarin-sensitive) activity] which results in decreased chemical synthesis of Vitamin K 2, in Testis, Microsomes (PMID 3490277)
- [Acenocoumarol results in decreased vitamin-K-epoxide reductase (warfarin-sensitive) activity] which results in decreased chemical synthesis of Vitamin K 2, in Lung, Microsomes (PMID 3490277)
- [Acenocoumarol results in decreased vitamin-K-epoxide reductase (warfarin-sensitive) activity] which results in decreased chemical synthesis of Vitamin K 2, in Spleen, Microsomes (PMID 3490277)
- [Acenocoumarol results in decreased vitamin-K-epoxide reductase (warfarin-sensitive) activity] which results in decreased chemical synthesis of Vitamin K 2, in Brain, Microsomes (PMID 3490277)
- [Phenprocoumon results in decreased vitamin-K-epoxide reductase (warfarin-sensitive) activity] which results in decreased chemical synthesis of Vitamin K 2, in Microsomes, Liver (PMID 3490277)
- [Phenprocoumon results in decreased vitamin-K-epoxide reductase (warfarin-sensitive) activity] which results in decreased chemical synthesis of Vitamin K 2, in Kidney, Microsomes (PMID 3490277)
- [Phenprocoumon results in decreased vitamin-K-epoxide reductase (warfarin-sensitive) activity] which results in decreased chemical synthesis of Vitamin K 2, in Testis, Microsomes (PMID 3490277)
- [Phenprocoumon results in decreased vitamin-K-epoxide reductase (warfarin-sensitive) activity] which results in decreased chemical synthesis of Vitamin K 2, in Lung, Microsomes (PMID 3490277)
- [Phenprocoumon results in decreased vitamin-K-epoxide reductase (warfarin-sensitive) activity] which results in decreased chemical synthesis of Vitamin K 2, in Spleen, Microsomes (PMID 3490277)
- [Phenprocoumon results in decreased vitamin-K-epoxide reductase (warfarin-sensitive) activity] which results in decreased chemical synthesis of Vitamin K 2, in Brain, Microsomes (PMID 3490277)
- [Warfarin results in decreased vitamin-K-epoxide reductase (warfarin-sensitive) activity] which results in decreased chemical synthesis of Vitamin K 2, in Microsomes, Liver (PMID 3490277)
- [Warfarin results in decreased vitamin-K-epoxide reductase (warfarin-sensitive) activity] which results in decreased chemical synthesis of Vitamin K 2, in Kidney, Microsomes (PMID 3490277)
- [Warfarin results in decreased vitamin-K-epoxide reductase (warfarin-sensitive) activity] which results in decreased chemical synthesis of Vitamin K 2, in Testis, Microsomes (PMID 3490277)
- [Warfarin results in decreased vitamin-K-epoxide reductase (warfarin-sensitive) activity] which results in decreased chemical synthesis of Vitamin K 2, in Lung, Microsomes (PMID 3490277)
- [Warfarin results in decreased vitamin-K-epoxide reductase (warfarin-sensitive) activity] which results in decreased chemical synthesis of Vitamin K 2, in Spleen, Microsomes (PMID 3490277)
- [Warfarin results in decreased vitamin-K-epoxide reductase (warfarin-sensitive) activity] which results in decreased chemical synthesis of Vitamin K 2, in Brain, Microsomes (PMID 3490277)
